3-dehydroquinate dehydratase (gene AROQ, UniProt Q9ZM37, HMDBP12905); also called 3-dehydroquinase, Type II DHQase

Organism: Helicobacter pylori J99
EC: 4.2.1.10
Specific function: Catalyzes a trans-dehydration via an enolate intermediate.
Domains: DHquinase_II (PF01220)

Pathways:
Biosynthesis of amino acids (map01230); Biosynthesis of secondary metabolites (map01110); chorismate biosynthesis; Phenylalanine, tyrosine and tryptophan biosynthesis (map00400)

Associated metabolites:
D-Erythrose

Gene Ontology:
Biological process: cellular amino acid biosynthetic process; aromatic amino acid family biosynthetic process; chorismate biosynthetic process
Molecular function: 3-dehydroquinate dehydratase activity

References:
PMID 9923682